A KEGG ortholog group

[Diseases]
  Deafness, autosomal recessive (H00605)

[Functional classification]
  KEGG Orthology (KO) > Brite Hierarchies > Protein families: genetic information processing > Membrane trafficking
  Membrane trafficking > Exocytosis > Small GTPases and associated proteins > Rab associated proteins

This ortholog is otoferlin.
KEGG ortholog K19949
Symbol: OTOF

[Genes in model organisms]
  Homo sapiens (human): OTOF
  Mus musculus (house mouse): Otof
  Drosophila melanogaster (fruit fly): mfr
  Rattus norvegicus (rat): Otof
  Danio rerio (zebrafish): otofb, otofa

[Cross-references]
  GO: 0035612

[References]
  Heidrych P et al. Rab8b GTPase, a protein transport regulator, is an interacting partner of otoferlin, defective in a human autosomal recessive deafness form. Hum Mol Genet 17:3814-21 (2008) doi:10.1093/hmg/ddn279
  Vincent PF et al. Exocytotic machineries of vestibular type I and cochlear ribbon synapses display similar intrinsic otoferlin-dependent Ca2+ sensitivity but a different coupling to Ca2+ channels. J Neurosci 34:10853-69 (2014) doi:10.1523/JNEUROSCI.0947-14.2014
